Variant: PRODH deficiency
KEGG variant 5625v1, Homo sapiens
Type: Loss of function
Gene: PRODH  proline dehydrogenase 1

## Variations
  mutations; OmimVar: 606810

## Networks
  Glycine, serine and arginine metabolism (nt06033)

## Diseases
  Hyperprolinemia (H00190)

## References
  Jacquet H et al. PRODH mutations and hyperprolinemia in a subset of schizophrenic patients. Hum Mol Genet 11:2243-9 (2002) PMID:12217952
